Kinetic measurements of one enzymatic reaction
Arabidopsis thaliana: phenol beta-glucosyltransferase (EC 2.4.1.35), UGT71C1 (O82381). Source: Regioselectivity of glucosylation of caffeic acid by a UDP-glucose:glucosyltransferase is maintained in planta (PMID 12741958).
  - forward direction; rate law Michaelis-Menten; recombinant; pH 7, 30 °C; concentration(trans-3-Hydroxycinnamate) 0 to 0.005 M, Km(trans-3-Hydroxycinnamate) 0.00069 M, concentration(unknown compound) 0.005 mg/ml, kcat/Km(trans-3-Hydroxycinnamate) 270 M^-1 s^-1, concentration(UDPglucose) 0.005 M

Reaction: UDPglucose + trans-3-Hydroxycinnamate <-> UDP + 3-Coumaroyl beta-D-glucoside (SABIO-RK)